SynGO synapse annotation of Rasgrf2
GO-CAM causal activity model. Organism: Mus musculus.
Rationale: Figure 1: NMDAR-dependent LTP is reduced in mature, but not immature, Ras-GRF double knock-out mice. Figure 2: NMDAR-dependent LTD generation is also defective in postpubescent, but not prepubescent, Ras-GRF double knock-out mice. Figure 3: Ras-GRF1 contributes predominantly to LTD, whereas Ras-GRF2 contributes predominantly to LTP in mature mice. Figure 4: Ras-GRF2 is a major regulator of Erk activation via NR2A subunit-containing NMDARs, whereas Ras-GRF1 is a minor regulator of Erk activation via NR2B-containing NMDARs in mature mice. Figure 6: Ras-GRF2, but not Ras-GRF1, contributes to a form of short-term plasticity.. Experimental description: Ras-GRF2 knock-out mice (grf2-/-) were used in Figure 3 antibody: RasGRF2 (7591; Santa Cruz)

Annotated activities:
1. activity of Rasgrf2 [cell fractionation, knockout, patch-clamp recording, qualitative western immunoblotting: PMID 23940355]
   part of: postsynaptic modulation of chemical synaptic transmission (occurs in glutamatergic synapse (part of hippocampal formation)) [PMID 23940355]

Gene products: Rasgrf2